Relations of Homo sapiens STARD13-IT1 in Comparative Toxicogenomics Database, through Pathway Commons

STARD13-IT1 is affected by propofol [PMID 35238236].